Mir31 (MGI:MGI:3619330)
GO-CAM causal activity model. Organism: Mus musculus.

Annotated activities:
- Mir31 acts causally upstream of or within sensory perception of sound [expression pattern: PMID 23646144]
- Mir31 acts causally upstream of or within ossification [direct assay: PMID 25751060]
- Mir31 acts causally upstream of or within cellular response to amino acid stimulus (occurs in liver) [direct assay: PMID 20548288]
- Mir31 acts causally upstream of or within cellular response to decreased oxygen levels [expression pattern: PMID 19147652]